EC 1.2.1.63: 6-oxohexanoate dehydrogenase

Reaction catalysed:
- 6-oxohexanoate + NADP(+) + H2O = hexanedioate + NADPH + 2 H(+)
Comments:
- Last step in the cyclohexanol degradation pathway in Acinetobacter sp.
Class: Oxidoreductases (EC 1.-.-.-) > Acting on the aldehyde or oxo group of donors (EC 1.2.-.-) > With NAD(+) or NADP(+) as acceptor (EC 1.2.1.-)
Rhea reactions: 6-oxohexanoate + NADP(+) + H2O = hexanedioate + NADPH + 2 H(+) (RHEA:13397)

Swiss-Prot proteins (2 in 2 organisms):
- Acinetobacter johnsonii: chnE (Q9R2F4)
- Acinetobacter sp. (strain SE19): chnE (Q9F7E3)
